EC 3.1.4.37: 2',3'-cyclic-nucleotide 3'-phosphodiesterase (BRENDA) (part 5 of 5)
Reaction: nucleoside 2',3'-cyclic phosphate + H2O = Nucleoside 2'-phosphate

Protein in Xenopus laevis: overview [Sprinkle 1989, Vogel 1988]
Natural substrates and products in Xenopus laevis: nucleoside 2',3'-cyclic phosphates + H2O -> ? [Sprinkle 1989]
Substrates and products in Xenopus laevis: 2',3'-cAMP + H2O -> 2'-AMP [Sprinkle 1989]; not: 3',5'-cyclic nucleotides [Sprinkle 1989]; nucleoside 2',3'-cyclic phosphate + H2O -> nucleoside 2'-phosphate [Sprinkle 1989, Vogel 1988]
Metals and ions in Xenopus laevis: no divalent metals required [Sprinkle 1989]
Specific activity in Xenopus laevis: 35 µmol/min/mg (2',3'-cAMP, frog brain) [Sprinkle 1989]; 800-2000 µmol/min/mg [Sprinkle 1989]
Localisation in Xenopus laevis: membrane (myelin membranes) [Sprinkle 1989, Vogel 1988]
Source tissue in Xenopus laevis: central nervous system [Sprinkle 1989]; variety of cultured cells and cell lines [Sprinkle 1989]

Protein in Chondrichthyes: overview [Sprinkle 1989, Vogel 1988]
Natural substrates and products in Chondrichthyes: nucleoside 2',3'-cyclic phosphates + H2O -> ? [Sprinkle 1989]
Substrates and products in Chondrichthyes: 2',3'-cAMP + H2O -> 2'-AMP [Sprinkle 1989]; not: 3',5'-cyclic nucleotides [Sprinkle 1989]; nucleoside 2',3'-cyclic phosphate + H2O -> nucleoside 2'-phosphate [Sprinkle 1989, Vogel 1988]
Metals and ions in Chondrichthyes: no divalent metals required [Sprinkle 1989]
Specific activity in Chondrichthyes: 6.28 µmol/min/mg (2',3 '-cCMP, fish retina) [Sprinkle 1989]; 800-2000 µmol/min/mg [Sprinkle 1989]
Source tissue in Chondrichthyes: central nervous system [Sprinkle 1989]; variety of cultured cells and cell lines [Sprinkle 1989]

Protein in Haemophilus influenzae: overview [Sprinkle 1989]
Natural substrates and products in Haemophilus influenzae: nucleoside 2',3'-cyclic phosphates + H2O -> ? [Sprinkle 1989]
Substrates and products in Haemophilus influenzae: 2',3'-cAMP + H2O -> 2'-AMP [Sprinkle 1989]; not: 3',5'-cyclic nucleotides [Sprinkle 1989]; nucleoside 2',3'-cyclic phosphate + H2O -> nucleoside 2'-phosphate [Sprinkle 1989]
Metals and ions in Haemophilus influenzae: no divalent metals required [Sprinkle 1989]
Specific activity in Haemophilus influenzae: 800-2000 µmol/min/mg [Sprinkle 1989]
Localisation in Haemophilus influenzae: membrane (myelin membranes) [Sprinkle 1989]
Source tissue in Haemophilus influenzae: central nervous system [Sprinkle 1989]; variety of cultured cells and cell lines [Sprinkle 1989]

Protein in Spinacia oleracea: studied in [Brown 1980]
Substrates and products in Spinacia oleracea: 2',3'-cAMP + H2O -> 2'-AMP [Brown 1980]; 2',3'-cCMP + H2O -> 2'-CMP [Brown 1980]; 2',3'-cGMP + H2O -> 2'-GMP [Brown 1980]
Localisation in Spinacia oleracea: microsome [Brown 1980]
Source tissue in Spinacia oleracea: leaf [Brown 1980]; seedling [Brown 1980]
Molecular weight in Spinacia oleracea: 128000 Da (gel electrophoresis, second major band, microsomes) [Brown 1980]; 263000 Da (gel electrophoresis, first major band, microsomes) [Brown 1980]
Purification in Spinacia oleracea: partial, 1196.4fold band 1, 739.9fold band 2, microsomes [Brown 1980]

Protein in Carassius auratus: studied in [Giulian 1980]
Substrates and products in Carassius auratus: 2',3'-cAMP + H2O -> 2'-AMP [Giulian 1980]
Inhibitors (-) in Carassius auratus: 2'-AMP [Giulian 1980]
Localisation in Carassius auratus: membrane (myelin membranes) [Giulian 1980]
Source tissue in Carassius auratus: central nervous system [Giulian 1980]; retina [Giulian 1980]
Names used in Carassius auratus: 2':3'-CNMP-3'-ase [Giulian 1980]

Protein in Mammalia: studied in [Glastris 1974]
Substrates and products in Mammalia: 2', 3'-cyclic ribonucleotide -> ribonucleoside 2'-phosphate [Glastris 1974]
Activators (+) in Mammalia: Na-deoxycholate [Glastris 1974]; Triton X-100 [Glastris 1974]
Localisation in Mammalia: membrane [Glastris 1974]
Source tissue in Mammalia: brain [Glastris 1974]; liver [Glastris 1974]

Protein in Danio rerio: zebrafish [Ballestero 1999]
Substrates and products in Danio rerio: 2',3'-cAMP + H2O -> 2'-AMP [Ballestero 1999]
KM in Danio rerio: 0.32 mM for 2',3'-cAMP (H7-zRICH-WT mutant) [Ballestero 1999]; 0.39 mM for 2',3'-cAMP (H7-zRICH-C339A mutant) [Ballestero 1999]; 2.5 mM for 2',3'-cAMP (H7-zRICH-R332A mutant) [Ballestero 1999]
Specific activity in Danio rerio: 130.6 µmol/min/mg (ZRICH-WT-enzyme) [Ballestero 1999]
Source tissue in Danio rerio: retina (optic nerve regenerating retinas) [Ballestero 1999]

Protein in Chlorocebus aethiops: studied in [Hinman 2008]
Function in Chlorocebus aethiops: physiological function (an age-related impairment in proteasomal proteolysis and subsequent accumulation of ubiquitinated CNP activates alternative proteolytic mechanisms leading to CNP fragmentation) [Hinman 2008]
Localisation in Chlorocebus aethiops: partially localize within lipid rafts [Hinman 2008]
Source tissue in Chlorocebus aethiops: COS-7 cell (ubiquitinated CNP) [Hinman 2008]
Cloning in Chlorocebus aethiops: GC-CNP encoding 155238 aa of GFP fused to the N-terminus of CNP co-transfected with YN-Ub into COS-7 cells [Hinman 2008]
Names used in Chlorocebus aethiops: 2',3'-cyclic nucleotide 3'-phosphodiesterase [Hinman 2008]; CNP [Hinman 2008]

Protein in Didelphidae: studied in [Barradas 1995]
Source tissue in Didelphidae: brain [Barradas 1995]; cerebellum [Barradas 1995]; oligodendrocyte [Barradas 1995]

Protein in Brassica napus: studied in [Holy 1979]
Source tissue in Brassica napus: seedling [Holy 1979]

Protein in Lithobates catesbeianus: bullfrog [Kasama 1997]
Source tissue in Lithobates catesbeianus: brain (two enzyme isoforms in chicken, just one isoform in bullfrog) [Kasama 1997]

Protein in Rattus norvegicus Wistar: studied in [Baburina 2014, Yang 2014]
Natural substrates and products in Rattus norvegicus Wistar: nucleoside 2',3'-cyclic phosphate + H2O -> nucleoside 2'-phosphate [Baburina 2014]

Protein in Ophiophagus hannah: studied in [Thompson 1974]

Protein in no activity in Rattus norvegicus: in olfactory ensheathing cells [Omar 2011]

Protein in Rattus norvegicus Sprague-Dawley: studied in [Yang 2014]

References:
[Sprinkle 1989] Sprinkle, T.J. 2'3'-cyclic nucleotide 3'-phosphodiesterase, an oligodendrocyte-Schwann cell and myelin-associated enzyme of the nervous system (1989), CRC Crit. Rev. Clin. Neurobiol., 4, 235-301.
[Vogel 1988] Vogel, U.S.; Thompson, R.J. Molecular structure, localization, and possible functions of the myelin-associated enzyme 2,3-cyclic nucleotide 3-phosphodiesterase (1988), J. Neurochem., 50, 1667-1677.
[Giulian 1980] Giulian, D.; Moore, S. Identification of 2:3-cyclic nucleotide 3-phosphodiesterase in the vertebrate retina (1980), J. Biol. Chem., 255, 5993-5995.
[Holy 1979] Holy, A.; Rosenberg, I. New pyrimidine (uridine) specific cyclizing 2'-ribonucleotidyltransferase and nonspecific decyclizing 2',3'-phosphodiesterase (1979), Collect. Czech. Chem. Commun., 44, 957-975.
[Glastris 1974] Glastris, B.; Pfeiffer, S.E. Mammalian membrane marker enzymes: sensitive assay for 5'-nucleotidase and assay for mammalian 2',3'-cyclic-nucleotide-3'-phosphohydrolase (1974), Methods Enzymol., 32, 124-131.
[Thompson 1974] Thompson, W.J.; Brooker, G.; Appleman, M.M. Assay of cyclic nucleotide phosphodiesterases with radioactive substrates (1974), Methods Enzymol., 38C, 205-212.
[Brown 1980] Brown, E.G.; Edwards, M.J.; Newton, R.P.; Smith, C.J. The cyclic nucleotide phosphodiesterases of spinach chloroplasts and microsomes (1980), Phytochemistry, 19, 23-30.
[Ballestero 1999] Ballestero, R.P.; Dybowski, J.A.; Levy, G.; Agranoff, B.W.; Uhler M.D. Cloning and characterization of zRich, a 2',3'-cyclic-nucleotide 3'- phosphodiesterase induced during zebrafish optic nerve regeneration (1999), J. Neurochem., 72, 1362-1371.
[Kasama 1997] Kasama, H.Y.; Tohyama, Y.; Kurihara, T.; Sakuma, M.; Kojima, H.; Tamai, Y. A comparative study of 2',3'-cyclic nucleotide 3'-phosphodiesterase in vertebrates: cDNA cloning and amino acid sequences for chicken and bullfrog enzymes (1997), J. Neurochem., 69, 1335-1342.
[Barradas 1995] Barradas, P.C.; Gomes, S.S.; Cavalcante, L.A. CNPase expression in the developing opossum brain stem and cerebellum (1995), Neuroreport, 6, 289-292.
[Hinman 2008] Hinman, J.; Chen, C.; Oh, S.; Hollander, W.; Abraham, C. Age-dependent accumulation of ubiquitinated 2',3'-cyclic nucleotide 3'-phosphodiesterase in myelin lipid rafts (2008), Glia, 56, 118-133.
[Omar 2011] Omar, M.; Bock, P.; Kreutzer, R.; Ziege, S.; Imbschweiler, I.; Hansmann, F.; Peck, C.T.; Baumgaertner, W.; Wewetzer, K. Defining the morphological phenotype: 2',3'-cyclic nucleotide 3'-phosphodiesterase (CNPase) is a novel marker for in situ detection of canine but not rat olfactory ensheathing cells (2011), Cell Tissue Res., 344, 391-405.
[Baburina 2014] Baburina, Y.L.; Gordeeva, A.E.; Moshkov, D.A.; Krestinina, O.V.; Azarashvili, A.A.; Odinokova, I.V.; Azarashvili, T.S. Interaction of myelin basic protein and 2',3'-cyclic nucleotide phosphodiesterase with mitochondria (2014), Biochemistry (Moscow), 79, 555-565.
[Yang 2014] Yang, L.; Kan, E.M.; Lu, J.; Wu, C.; Ling, E.A. Expression of 2',3'-cyclic nucleotide 3'-phosphodiesterase (CNPase) and its roles in activated microglia in vivo and in vitro (2014), J. Neuroinflammation, 11, 148.